Dihydroxyphenylalanine
Mus musculus, Comparative Toxicogenomics Database, MeSH D004295

Effects on cell and tissue processes:
- [Cadmium affects metabolic process] which results in decreased abundance of Dihydroxyphenylalanine, in Lung (PMID 29656123)
